Organism: Homo sapiens

Regulation collected from pathway and interaction resources:
- AKT1 (RAC-alpha serine/threonine-protein kinase) activates [this gene product] [HPRD, HPRD-phos, NetworKIN, PhosphoPoint, PhosphoSite, SIGNOR, iPTMnet, phosphoELM; PMID 12853467, 17924679, 18669648, 18767875, 19413330, 19651622, 20068231, 1322130, 17570479, 23457334, 10521487]
- PRKAA2 (5'-AMP-activated protein kinase catalytic subunit alpha-2) activates [this gene product] [ACSN, HPRD, HPRD-phos, PhosphoPoint, PhosphoSite, SIGNOR, dbPTM, iPTMnet, phosphoELM; PMID 11069105, 12853467, 17924679, 18669648, 18767875, 19413330, 19651622, 20068231, 1322130, 19690332]
- PRKAA1 (5'-AMP-activated protein kinase catalytic subunit alpha-1) activates [this gene product] [ACSN, HPRD, HPRD-phos, PhosphoPoint, PhosphoSite, SIGNOR, iPTMnet, phosphoELM; PMID 11069105, 12853467, 17924679, 18669648, 18767875, 19413330, 19651622, 20068231, 1322130]
- PRKACA (cAMP-dependent protein kinase catalytic subunit alpha) activates [this gene product] [HPRD, HPRD-phos, PhosphoPoint, PhosphoSite, SIGNOR, iPTMnet, phosphoELM; PMID 12853467, 17924679, 18669648, 18767875, 19413330, 19651622, 20068231, 1322130]
- PRKAB1 (5'-AMP-activated protein kinase subunit beta-1) acts on [this gene product] [ACSN, dbPTM; PMID 11069105, 17924679, 18669648, 19413330, 19690332]
- RPS6KA3 (Ribosomal protein S6 kinase alpha-3) activates [this gene product] [NetworKIN, SIGNOR, iPTMnet; PMID 17570479, 2846551, 9211863]
- PRKAA1+PRKAA2+PRKAB1+PRKAB2+PRKAG1+PRKAG2+PRKAG3 complex activates [this gene product] [SIGNOR; PMID 11069105, 20640476]
- PRKAG2 (5'-AMP-activated protein kinase subunit gamma-2) acts on [this gene product] [ACSN, SIGNOR; PMID 11069105, 20640476]
- PRKCA (Protein kinase C alpha type) activates [this gene product] [HPRD, HPRD-phos, PhosphoPoint, PhosphoSite, SIGNOR, iPTMnet, phosphoELM; PMID 1322130, 18669648]
- RPS6KB1 (Ribosomal protein S6 kinase beta-1) activates [this gene product] [SIGNOR, iPTMnet; PMID 2846551, 9211863]
- Signalling regulators without a cited paper, each activates [this gene product]: AKT3 [KEGG]
- Signalling regulators without a cited paper, each acts on [this gene product]: PDK1 [HPRD, PhosphoSite, phosphoELM]
- AR (Androgen receptor) induces transcription of [this gene product] [ExTRI, HTRIdb; PMID 20958264, 20610535]
- FOXP3 (Forkhead box protein P3) regulates transcription of [this gene product] [HTRIdb; PMID 20554955]
- hsa-miR-21 targets the mRNA of [this gene product] [miRTarBase; PMID 37864733]
- Phosphorylation at Ser466 by PRKAB1 [HPRD, KEA, PhosphoSite, SIGNOR, dbPTM, phosphoELM; PMID 12853467, 17924679, 18669648, 18767875, 19413330, 19651622, 20068231, 1322130, 11069105, 20640476, 19690332]; PRKAA2 [HPRD, KEA, PhosphoSite, SIGNOR, dbPTM, phosphoELM; PMID 12853467, 17924679, 18669648, 18767875, 19413330, 19651622, 20068231, 1322130, 11069105, 20640476, 19690332]; AKT1 [HPRD, KEA, PhosphoSite, SIGNOR, phosphoELM; PMID 12853467, 17924679, 18669648, 18767875, 19413330, 19651622, 20068231, 1322130, 17570479, 10521487]; PRKAG2 [HPRD, KEA, PhosphoSite, SIGNOR, phosphoELM; PMID 12853467, 17924679, 18669648, 18767875, 19413330, 19651622, 20068231, 1322130, 11069105, 20640476]; PRKAG1 [HPRD, KEA, PhosphoSite, SIGNOR, phosphoELM; PMID 12853467, 17924679, 18669648, 18767875, 19413330, 19651622, 20068231, 1322130, 11069105, 20640476]; PRKAG3 [HPRD, KEA, PhosphoSite, SIGNOR, phosphoELM; PMID 12853467, 17924679, 18669648, 18767875, 19413330, 19651622, 20068231, 1322130, 11069105, 20640476]; PRKAA1 [HPRD, KEA, PhosphoSite, SIGNOR, phosphoELM; PMID 12853467, 17924679, 18669648, 18767875, 19413330, 19651622, 20068231, 1322130, 11069105, 20640476]; PRKAB2 [HPRD, KEA, PhosphoSite, SIGNOR, phosphoELM; PMID 12853467, 17924679, 18669648, 18767875, 19413330, 19651622, 20068231, 1322130, 11069105, 20640476]; PRKACA [HPRD, KEA, PhosphoSite, SIGNOR, phosphoELM; PMID 12853467, 17924679, 18669648, 18767875, 19413330, 19651622, 20068231, 1322130]; RPS6KA3 [KEA, SIGNOR; PMID 17570479, 2846551, 9211863]; RPS6KB1 [SIGNOR; PMID 2846551, 9211863]; PDK1 [HPRD, PhosphoSite, phosphoELM]
- Phosphorylation at Thr475 by PRKCA [HPRD, KEA, PhosphoSite, SIGNOR, phosphoELM; PMID 1322130, 18669648]
- Phosphorylation at Ser483 by AKT1 [HPRD, KEA, PhosphoSite, SIGNOR, phosphoELM; PMID 12853467, 18669648, 19651622, 20068231, 17570479, 23457334]; PDK1 [HPRD, PhosphoSite, phosphoELM]
- Binding partners, no direction known: YWHAG [HINT, HPRD, IntAct, SPIKE; PMID 17353931, 33961781, 35271311, 36931259, 15324660, 17145710]; YWHAQ [HINT, HPRD, SPIKE; PMID 12853467, 33961781, 35271311, 36931259, 16713569]; YWHAZ [HINT, HPRD, IntAct, SPIKE; PMID 15161933, 33961781, 35271311, 36931259, 12853467]

Intercellular roles and location: intracellular

Target: PFKFB2
Identifier: O60825
Protein name: 6-phosphofructo-2-kinase/fructose-2,6-bisphosphatase 2